enoyl-CoA hydratase (EC 4.2.1.119): catalytic mechanism

Mammalian peroxisomal multifunctional enzyme type 2 (MFE-2) is important in the beta-oxidation of very-long-chain and alpha-methyl-branched fatty acids as well as the synthesis of bile acids. It has three units: a dehydrogenase unit, an sterol carrier protein (SCP)-like unit and a central hydratase unit. This entry represents the hydratase function, which reversibly catalyses the addition of water to the beta-carbon of trans-2-enoyl-CoAs with (R) specificity (the opposite to MFE-1).
Reference protein: Peroxisomal multifunctional enzyme type 2, HSD17B4 (P51659) of Homo sapiens (Human)
Reaction: (R)-3-hydroxyacyl-CoA(4-) (CHEBI:57319) => 2,3-trans-enoyl CoA(4-) (CHEBI:58856) + water (CHEBI:15377)

Mechanism proposal 1 (rating 3 of 3): The water residue is activated as a nucleophile by the side chains of Asp 193 and His 198 (both are deprotonated, and coordinate the protons on water, with the carbonyl of Ile 213 reducing the pKa of His 198). A lone pair on water attacks C3 of the enoyl substrate (the electrophilic alkene). The reaction is proposed to have a concerted transition state, where the water proton coordinated to His 813 is delivered to C2 of the substrate, and the bond between that proton and the oxygen of water begins to break. The partial negative charge on the thioester oxygen in the transition state is stabilised by the backbone amide of Gly 216. Thus, the overall reaction adds hydroxide from water to the C3 carbon of the substrate, and the proton from the same water molecule to the C2 carbon.
Step 1. 
References: Crystal Structure of 2-Enoyl-CoA Hydratase 2 from Human Peroxisomal Multifunctional Enzyme Type 2 (PMID:15644212); A Two-domain Structure of One Subunit Explains Unique Features of Eukaryotic Hydratase 2 (PMID:15051722); Human Peroxisomal Multifunctional Enzyme Type 2. SITE-DIRECTED MUTAGENESIS STUDIES SHOW THE IMPORTANCE OF TWO PROTIC RESIDUES FOR 2-ENOYL-CoA HYDRATASE 2 ACTIVITY (PMID:10671535)

Catalytic residues:
- Gly533 (Gly216 in PDB 1s9c chain A, CATH 3.10.129.10), main-N: electrostatic stabiliser
- Asp510 (Asp193 in PDB 1s9c chain A, CATH 3.10.129.10): electrostatic stabiliser, proton shuttle (general acid/base)
- His515 (His198 in PDB 1s9c chain A, CATH 3.10.129.10): electrostatic stabiliser, proton shuttle (general acid/base)
- Ile530 (Ile213 in PDB 1s9c chain A, CATH 3.10.129.10), main-C: electrostatic stabiliser
